Identification of Candidate Genes Associated With Tolerance to Apple Replant Disease by Genome-Wide Transcriptome Analysis
Identification of Candidate Genes Associated With Tolerance to Apple Replant Disease by Genome-Wide Transcriptome Analysis. Stefanie Reim, et al. Front Microbiol. 2022;13:888908. PMC9125221, F6

Protein–protein interaction network for the gibberellic acid mediated signalling pathway which was significantly enriched (FDR < 0.001) after STRING analysis using the STRING database (http://string-db.org/). Nodes represent proteins, lines represent interactions between proteins. The intensity of the red color of the node represents the degree of upregulation of the gene in ARD tolerant wild species Mr5 compared to the susceptible rootstock ‘M9’. Nodes without a color were not differentially expressed or showed no differences in fold change values between ‘M9’ and Mr5. The network was generated using the Cytoscape tool.

Text mining of the figure suggests these Homo sapiens genes: RGL1, RGL3, RGL2, LEP
